ethanolamine ammonia-lyase large subunit
KEGG ortholog K03735
Symbol: eutB
EC: 4.3.1.7

Reactions catalysed
Ethanolamine <=> Acetaldehyde + Ammonia (R00749)

Pathways
Glycerophospholipid metabolism (map00564)
Metabolic pathways (map01100)

Functional classification
Enzymes > 4. Lyases > 4.3  Carbon-nitrogen lyases > 4.3.1  Ammonia-lyases > 4.3.1.7  ethanolamine ammonia-lyase

Genes in model organisms
Escherichia coli K-12 MG1655: eutB
Pseudomonas aeruginosa PAO1: eutB

Cross-references
GO: 0008851

References
Kofoid E et al. The 17-gene ethanolamine (eut) operon of Salmonella typhimurium encodes five homologues of carboxysome shell proteins. J Bacteriol 181:5317-29 (1999) doi:10.1128/JB.181.17.5317-5329.1999
Brinsmade SR et al. Minimal functions and physiological conditions required for growth of salmonella enterica on ethanolamine in the absence of the metabolosome. J Bacteriol 187:8039-46 (2005) doi:10.1128/JB.187.23.8039-8046.2005
